BABAM1: pathway-derived functional interactions
Reactome functional interaction network. Organism: Homo sapiens.

BABAM1 acts on [catalysis, shared input] SUMO2, UBE2I.
BABAM1 is acted on by [catalysis, same complex, shared input] CHEK2.
BABAM1 is acted on by [catalysis] RNF4.
BABAM1 is functionally linked, without direction, to [same complex, shared input] ABRAXAS1, ATM, BABAM2, BARD1, BRCA1, BRCC3, H2AX, H3-4, H4C1, HERC2, KAT5, MDC1, MRE11, NBN, NSD2, PIAS4, RAD50, RNF168, RNF8, TP53BP1, UBE2N, UBE2V2, UIMC1.
BABAM1 is functionally linked, without direction, to [same complex] ABRAXAS2, NLRP3.
BABAM1 is functionally linked, without direction, to [shared input] PAXIP1, RIF1, RPS27A, UBA52, UBB, UBC.